Text mining of the figure suggests these Homo sapiens genes: SHMT2, GLDC, ALDH1L1, ALDH2, DMGDH

Caption: Folate/one-carbon (1-C) pathway genes differentially expressed in liver in the Low CP-P vs. High CP-P comparison (n = 8/group). Enzymes with significant differential expression (padj ≤ 0.05; |log2FC| ≥ 0.585) are boxed and color-coded: upregulated (green), SHMT2, ALDH1L1/ALDH1L2, DMGDH; downregulated (red), GLDC, CHDH (choline dehydrogenase). Arrows indicate major THF-linked fluxes connecting serine/glycine metabolism to dTMP and methionine synthesis
Paper: Liver Mitochondrial Transcriptomic Responses to Dietary Crude Protein and Phosphorus Deficiencies and Feed Restriction in Wethers. Elmer E. Fernandez, et al. Genes (Basel). 2026 Jun;17(6). PMC13299487, F8
Pathway figure: Folate/one-carbon (1-C) pathway genes differentially expressed in liver in the Low CP-P vs
